Reaction: angiotensin I + Leu-Val-Tyr-Ser tetrapeptide = synthetic tetradecapeptide renin substrate + H2O
Mass and charge balanced.
Compounds:
- angiotensin I (MNXM10710; chebi:147350), C62H89N17O14, charge 0, SMILES CC[C@H](C)[C@H](NC(=O)[C@H](CC1=CC=C(O)C=C1)NC(=O)[C@@H](NC(=O)[C@H](CCCNC(N)=[NH2+])NC(=O)[C@@H]([NH3+])CC(=O)[O-])C(C)C)C(=O)N[C@@H](CC1=CN=CN1)C(=O)N1CCC[C@H]1C(=O)N[C@@H](CC1=CC=CC=C1)C(=O)N[C@@H](CC1=CNC=N1)C(=O)N[C@@H](CC(C)C)C(=O)[O-]
- Leu-Val-Tyr-Ser tetrapeptide (MNXM1132674; metacycM:CPD-23970), C23H36N4O7, charge 0, SMILES CC(C)C[C@H]([NH3+])C(=O)N[C@H](C(=O)N[C@@H](CC1=CC=C(O)C=C1)C(=O)N[C@@H](CO)C(=O)[O-])C(C)C
- synthetic tetradecapeptide renin substrate (MNXM1132673; metacycM:CPD-23969), C85H123N21O20, charge 0, SMILES CC[C@H](C)[C@H](NC(=O)[C@H](CC1=CC=C(O)C=C1)NC(=O)[C@@H](NC(=O)[C@H](CCCNC(N)=[NH2+])NC(=O)[C@@H]([NH3+])CC(=O)[O-])C(C)C)C(=O)N[C@@H](CC1=CNC=N1)C(=O)N1CCC[C@H]1C(=O)N[C@@H](CC1=CC=CC=C1)C(=O)N[C@@H](CC1=CNC=N1)C(=O)N[C@@H](CC(C)C)C(=O)N[C@@H](CC(C)C)C(=O)N[C@H](C(=O)N[C@@H](CC1=CC=C(O)C=C1)C(=O)N[C@@H](CO)C(=O)[O-])C(C)C
- H2O (WATER; mnx:WATER), H2O, charge 0, SMILES [H]O[H]

The same reaction in each source database:
- MetaCyc: synthetic tetradecapeptide renin substrate + H2O => angiotensin-1 + Leu-Val-Tyr-Ser tetrapeptide

Names: gamma-renin
EC numbers: 3.4.21.54 (gamma-renin)
Source identifiers: MetaCyc 3.4.21.54-RXN
MetaNetX MNXR191423
